A KEGG ortholog group

## Reactions catalysed
  3-Fumarylpyruvate + H2O <=> Fumarate + Pyruvate (R01085)

## Pathways
  Tyrosine metabolism (map00350)
  Metabolic pathways (map01100)
  Microbial metabolism in diverse environments (map01120)

## Functional classification
  Enzymes > 3. Hydrolases > 3.7  Acting on carbon-carbon bonds > 3.7.1  In ketonic substances > 3.7.1.5  this ortholog

Name of this ortholog: acylpyruvate hydrolase
KEGG ortholog K16164
EC: 3.7.1.5

## Cross-references
  COG: COG0179
  GO: 0047621

## References
  Feng J et al. The gene ncgl2918 encodes a novel maleylpyruvate isomerase that needs mycothiol as cofactor and links mycothiol biosynthesis and gentisate assimilation in Corynebacterium glutamicum. J Biol Chem 281:10778-85 (2006) doi:10.1074/jbc.M513192200
